TBX20-TLE3 repressor complex
Homo sapiens, CORUM

Functions: heart development; negative regulation of DNA-templated transcription
Cell line: HEK293 cells
Purification: anti tag coimmunoprecipitation
Reference: PMID 24024827

Subunits (2):
- TBX20 (T-box transcription factor 20): T-box transcription factor TBX20
- TLE3 (TLE family member 3, transcriptional corepressor): Transducin-like enhancer protein 3
